glycidamide
organism not stated, Comparative Toxicogenomics Database, MeSH C071834

Interactions in context:
- [CYP2E1 protein results in increased metabolism of Acrylamide] which results in increased chemical synthesis of glycidamide (PMID 25980586, 35750087)
